solasodine and soladulcidine biosynthesis

Organisms with evidence: Solanum tuberosum, Solanum lycopersicum
Source: MetaCyc

Reactions in order:
1. cholesterol + a reduced [NADPH-hemoprotein reductase] + oxygen => (22R)-hydroxycholesterol + an oxidized [NADPH-hemoprotein reductase] + H2O (EC 1.14.14.-; RXN18C3-235)
   enzyme: cholesterol 22-hydroxylase [Solanum tuberosum], encoded by PGA2 (M1AUM0)
2. (22R)-hydroxycholesterol + oxygen + a reduced [NADPH-hemoprotein reductase] => 22,26-dihydroxycholesterol + H2O + an oxidized [NADPH-hemoprotein reductase] (EC 1.14.13.-; RXN18C3-3)
   enzyme: 22-hydroxycholesterol 26-hydroxylase [Solanum lycopersicum], encoded by GAME8 (K4CEK4)
   enzyme: 22-hydroxycholesterol 26-hydroxylase [Solanum tuberosum], encoded by PGA1 (A0A193PE91)
3. 22,26-dihydroxycholesterol + 2-oxoglutarate + oxygen => 16α,22,26-trihydroxycholesterol + succinate + CO2 (EC 1.14.11.-; RXN18C3-236)
   enzyme: 22,26-dihydroxycholesterol 16α-hydroxylase [Solanum lycopersicum], encoded by 16DOX (Q40131)
   enzyme: 22,26-dihydroxycholesterol 16α-hydroxylase [Solanum tuberosum], encoded by 16DOX (M1AUM2)
4. 16α,22,26-trihydroxycholesterol + an oxidized unknown electron carrier => furostanol-26-alcohol + a reduced unknown electron carrier (RXN18C3-237)
   no enzyme is linked to this step in the database
5. furostanol-26-alcohol + oxygen + a reduced [NADPH-hemoprotein reductase] => furostanol-26-aldehyde + 2 H2O + an oxidized [NADPH-hemoprotein reductase] (EC 1.14.19.-; RXN18C3-5)
   enzyme: 22-hydroxycholesterol 26-oxidase [Solanum lycopersicum], encoded by GAME4 (K4DBI3)
6. furostanol-26-aldehyde + an aminated amino group donor => 26-amino-furostanol + a deaminated amino group donor (EC 2.6.1.-; RXN18C3-6)
   enzyme: furostanol 26-aldehyde transaminase [Solanum lycopersicum], encoded by GAME12 (K4DBI4)
7. 26-amino-furostanol => solasodine + H2O (RXN18C3-7)
   no enzyme is linked to this step in the database
8. solasodine + NADP+ => solasod-4-en-3-one + NADPH + H+ (RXN-20586)
   enzyme: solasodine dehydrogenase/ Δ5,4 isomerase, gene not recorded (protein 3β-hydroxysteroid dehydrogenase/Δ5,4 isomerase)
   enzyme: solasodine dehydrogenase/ delta5,4 isomerase [Solanum tuberosum], encoded by GAME25
9. solasod-4-en-3-one + NADPH + H+ => solasod-3-one + NADP+ (RXN-20587)
   no enzyme is linked to this step in the database
10. solasod-3-one + NADPH + H+ => soladulcidine + NADP+ (RXN-20588)
   enzyme: soladsodone 3-reductase, gene not recorded

Genes (7): PGA2, GAME8, PGA1, 16DOX, GAME4, GAME12, GAME25

Identifier: PWY18C3-2
Pathway class: Alkaloid Biosynthesis
Part of: superpathway of glycoalkaloid metabolism (Solanaceae)
Linked pathways: solasodine -> solasodine glycosylation; cholesterol -> cholesterol biosynthesis (plants, early side-chain reductase)
Expected taxonomic range: Solanaceae
Expected taxonomic range: Solanaceae
